Organism: Streptococcus sanguinis (strain SK36)

Member: Cobalt transport protein CbiM, gene cbiM (SSA_0477), UniProt A3CL70
  Location: Cell membrane; Multi-pass membrane protein
  Function: Part of the energy-coupling factor (ECF) transporter complex CbiMNOQ involved in cobalt import.
  Evidence for the pathway: by sequence model
Member: Cobalamin biosynthesis protein CobD, gene cobD (SSA_0464), UniProt A3CL57
  Location: Cell membrane; Multi-pass membrane protein
  Function: Converts cobyric acid to cobinamide by the addition of aminopropanol on the F carboxylic group.
  Evidence for the pathway: by sequence model
Member: Cobyric acid synthase, gene cobQ (SSA_0481), UniProt A3CL74
  Function: Catalyzes amidations at positions B, D, E, and G on adenosylcobyrinic A,C-diamide. NH(2) groups are provided by glutamine, and one molecule of ATP is hydrogenolyzed for each amidation.
  Evidence for the pathway: by sequence model

Sub-pathway: cob(II)yrinate a,c-diamide from sirohydrochlorin (anaerobic route)
Step 10 of 10: Cobyrinate a,c-diamide synthase, gene cbiA (SSA_0463), UniProt A3CL56, EC 6.3.5.11
  cob(II)yrinate + 2 L-glutamine + 2 ATP + 2 H2O = cob(II)yrinate a,c diamide + 2 L-glutamate + 2 ADP + 2 phosphate + 2 H(+) [RHEA:26289]
  Cofactors: Mg(2+)
  Evidence for the pathway: by sequence model

Pathway: adenosylcobalamin biosynthesis (cofactor biosynthesis) in Streptococcus sanguinis (strain SK36).
